H2AC12: pathway-derived functional interactions
Reactome functional interaction network. Organism: Homo sapiens.

H2AC12 is acted on by [expression control] SIN3A, SMARCA4.